diacylglyceryl-N,N,N-trimethylhomoserine (16:0/18:2(9Z,12Z)) (cpd30259) in ModelSEED biochemistry

Formed in:
- 2 NADH + O2 + 2 H+ + diacylglyceryl-N,N,N-trimethylhomoserine (16:0/18:1(9Z)) <=> 2 H2O + 2 NAD + diacylglyceryl-N,N,N-trimethylhomoserine (16:0/18:2(9Z,12Z)) (rxn34936)
Consumed in:
- 2 NADH + O2 + 2 H+ + diacylglyceryl-N,N,N-trimethylhomoserine (16:0/18:2(9Z,12Z)) <=> 2 H2O + 2 NAD + diacylglyceryl-N,N,N-trimethylhomoserine (16:0/18:3(5Z,9Z,12Z)) (rxn34932)